Pathway figure: Does Abiotic Host Stress Favour Dothideomycete-Induced Disease Development?
Paper: Does Abiotic Host Stress Favour Dothideomycete-Induced Disease Development?. Laura Röhrig, et al. Plants (Basel). 2022 Jun;11(12):1615. PMC9227157, F3
Text mining of the figure suggests these Homo sapiens genes: SOS2, FER, SOS1, IMPACT

Caption: Overview of the salt stress signalling pathway in plants and effects of host salt stress on Dothideomycete-induced disease severity. highlights two pathways that are involved in the salt response leading to sodium (Na+) homeostasis (left) and the effect of salt stress on Dothideomycete-induced disease severity (right). In A. thaliana, the malectin receptor-like kinase FERONIA (FER)-pathway involves specific binding of rapid alkalisation factors (RALFs), which leads to FER phosphorylation and inhibition of plasma membrane H+-ATPase 2 (AHA2) and results in cell wall alkalisation. Salt stress-associated cell wall damage is sensed by the FER signalling pathway (purple) and is proposed to trigger transient cytosolic calcium ion (Ca2+) accumulation. In the absence of salt stress, leucine-rich-repeat extensins (LRXs) interact with RALFs and prevent the interaction with FER. The salt overly sensitive (SOS) pathway (green), which comprises a Ca2+-binding protein SOS3, leads to the export of Na+ from root epidermal cells to the soil via the Na+/H+ antiporter SOS1. SOS3 activates SOS2, a protein in the sucrose nonfermenting 1 (SNF1) related protein kinase 3 (SnRK3) family. At the plasma membrane, the SOS3-SOS2 complex phosphorylates SOS1 resulting in increased Na+ efflux. The Ca2+ permeable transporter AtANN4 in A. thaliana may form a negative feedback loop to fine tune the influx of Ca2+ in response to salt stress.
